RANBP2: innate immunity interactions
Curated in InnateDB. Organism: Homo sapiens.

ADRB2 physically associates with RANBP2 (physical association). coimmunoprecipitation, epithelial cell, embryonic kidney cell line, PMID 23798571
EEB physically associates with RANBP2 (physical association). anti bait coimmunoprecipitation, epithelial cell, prostate gland, PMID 24457600
RNF2 (RING1B) physically associates with RANBP2 (physical association). anti bait coimmunoprecipitation, epithelial cell, prostate gland, PMID 24457600
SUZ12 physically associates with RANBP2 (physical association). anti bait coimmunoprecipitation, epithelial cell, prostate gland, PMID 24457600